Pathway figure: A proposed model for the regulation and function of two Grp78 genes in JH-stimulated locust vitellogenesis
Paper: Juvenile hormone differentially regulates two Grp78 genes encoding protein chaperones required for insect fat body cell homeostasis and vitellogenesis. Maowu Luo, et al. J Biol Chem. 2017 May 26;292(21):8823-8834. PMC5448108, Figure 7
Candidate Homo sapiens genes, from OCR of the figure and alias matching: SRC, EIF2A, MCM4, MCM7

Caption: A proposed model for the regulation and function of two Grp78 genes in JH-stimulated locust vitellogenesis. Grp78-1 is regulated by the JH-Met-Mcm4/7 pathway, whereas Grp78-2 is directly activated by the JH-receptor complex. The large amount of Grp78 in the ER facilitates the folding of massively synthesized Vg and other proteins and maintains cell homeostasis. Loss of Grp78 function induces ER stress, which activates the Ire1-dependent decay (RIDD) of mRNA and Perk-eIF2α pathway. RIDD results in the degradation of Vg mRNA. The activated eIF2α inhibits protein translation, leading to reduced synthesis of Vg and other regulatory proteins that directly or indirectly regulate Vg synthesis. Consequently, Vg in the fat body and ovary are substantially reduced, and the oocyte maturation and egg production are blocked.
